In PD, ERS forms a complex vicious cycle with mitochondrial dysfunction, oxidative stress, and neuroinflammation, collectively driving disease progression
Parkinson’s Disease: The Neurodegenerative Enigma Under the “Undercurrent” of Endoplasmic Reticulum Stress. Xiangrui Kong, et al. Int J Mol Sci. 2025 Apr;26(7). PMC11989508, F4

In PD, ERS forms a complex vicious cycle with mitochondrial dysfunction, oxidative stress, and neuroinflammation, collectively driving disease progression. ERS activates the mPTP via calcium overload, leading to mitochondrial membrane potential collapse, reduced ATP synthesis, and a ROS burst, while simultaneously activating proapoptotic pathways (CHOP/Bax/Bak) to exacerbate mitochondrial damage. Mitochondrial dysfunction-induced energy metabolism collapse and ROS feedback further disrupt ER homeostasis, creating a bidirectional detrimental loop. Structural disorganization of ERMCS and mitophagy defects caused by PINK1/Parkin mutations amplify this cross-damage. Additionally, ERS activates NADPH oxidase through the IRE1-JNK pathway, while mitochondrial ROS leakage directly triggers oxidative stress. ROS oxidizes ER proteins and calcium channels, impairing their function and forming a mutually reinforcing cycle, compounded by weakened antioxidant systems (SOD/GSH). ERS also activates the TLR/NF-κB pathway via misfolded protein release (e.g., α-syn), inducing pro-inflammatory cytokines (TNF-α, IL-1β), which, in turn, suppress ER folding capacity and activate JNK/p38 pathways to aggravate ERS. Microglial activation synergizes with oxidative stress, forming an “ERS–inflammation–oxidative stress” triangular vicious cycle. Ultimately, apoptotic cascades, metabolic imbalance, and synaptic dysfunction lead to irreversible dopaminergic neuron loss. Targeting key nodes in these interconnected networks (e.g., inhibiting ERS, enhancing mitophagy, or blocking inflammatory signaling) may offer novel therapeutic strategies for PD. (“p” represents phosphorylation; ↑ represents increase; ↓ represents decrease)

Automatic matches of the figure's words to Homo sapiens gene names (unchecked): BAX, LRRK2, TLR4, HMGB1
